N-dodecanoylglycine + 2 L-ascorbate + O2 = N-dodecanoyl-(2S)-hydroxyglycine + 2 monodehydro-L-ascorbate radical + H2O
Rhea reaction RHEA:58540

Left side:
- N-dodecanoylglycine [N-dodecanoylglycinate]: CHEBI:142678; formula C14H26NO3, charge -1; SMILES CCCCCCCCCCCC(=O)NCC(=O)[O-]
- O2 [dioxygen]: CHEBI:15379; formula O2, charge 0; SMILES O=O
- 2 x L-ascorbate: CHEBI:38290; formula C6H7O6, charge -1; SMILES O=C1O[C@H]([C@@H](O)CO)C([O-])=C1O
Right side:
- N-dodecanoyl-(2S)-hydroxyglycine [N-dodecanoyl-(2S)-hydroxyglycinate]: CHEBI:142693; formula C14H26NO4, charge -1; SMILES CCCCCCCCCCCC(=O)N[C@@H](O)C(=O)[O-]
- H2O [water]: CHEBI:15377; formula H2O, charge 0; SMILES O
- 2 x monodehydro-L-ascorbate radical [monodehydro-L-ascorbate(1−)]: CHEBI:59513; formula C6H6O6, charge -1; SMILES [O]C1=C([O-])C(=O)O[C@@H]1[C@@H](O)CO
Reaction SMILES (left to right): CCCCCCCCCCCC(=O)NCC(=O)[O-].[H][C@]1([C@@H](O)CO)OC(=O)C(O)=C1[O-].[H][C@]1([C@@H](O)CO)OC(=O)C(O)=C1[O-].O=O>>CCCCCCCCCCCC(=O)N[C@@H](O)C(=O)[O-].[H][C@]1([C@@H](O)CO)OC(=O)C([O-])=C1[O].[H][C@]1([C@@H](O)CO)OC(=O)C([O-])=C1[O].[H]O[H]
Status: approved, chemically balanced.
Specific form of: an N-acylglycine + 2 L-ascorbate + O2 = an N-acyl-(2S)-hydroxyglycine + 2 monodehydro-L-ascorbate radical + H2O (RHEA:59296)

Enzymes curated in Swiss-Prot (4 proteins, 4 organisms):
- Rattus norvegicus (Rat): Pam, Peptidylglycine alpha-amidating monooxygenase (P14925; experimental; PMID:10079066)
- Bos taurus (Bovine): PAM, Peptidyl-glycine alpha-amidating monooxygenase (P10731; by similarity)
- Homo sapiens (Human): PAM, Peptidyl-glycine alpha-amidating monooxygenase (P19021; by similarity)
- Mus musculus (Mouse): Pam, Peptidyl-glycine alpha-amidating monooxygenase (P97467; by similarity)

Literature: PMID:10079066
